MNXR166433: reaction in the MetaNetX namespace

Reaction: 4-acetamidobutanal (MNXM1527) + propane-1,3-diamine (MNXM350) + H2O2 (MNXM732620) = N(1)-acetylspermidine (MNXM501) + O2 (MNXM735438) + H2O (WATER)
Mass and charge balanced.
Compounds:
- 4-acetamidobutanal (MNXM1527; chebi:7386), C6H11NO2, charge 0, SMILES CC(=O)NCCCC=O
- propane-1,3-diamine (MNXM350; chebi:57484), C3H12N2, charge 2, SMILES [NH3+]CCC[NH3+]
- H2O2 (MNXM732620; chebi:16240), H2O2, charge 0, SMILES [H]OO[H]
- N(1)-acetylspermidine (MNXM501; chebi:58324), C9H23N3O, charge 2, SMILES CC(=O)NCCC[NH2+]CCCC[NH3+]
- O2 (MNXM735438; chebi:15379), O2, charge 0, SMILES O=O
- H2O (WATER; mnx:WATER), H2O, charge 0, SMILES [H]O[H]

The same reaction in each source database:
- Rhea 25864: N(1)-acetylspermidine + O2 + H2O = 4-acetamidobutanal + propane-1,3-diamine + H2O2
